1-Butanol
organism not stated, Comparative Toxicogenomics Database, MeSH D020001

1-Butanol results in decreased activity of protein:
- PLD1, PLD2 (PMID 16178010)
- GRIA3 (PMID 11429388)

Interactions in context:
- 1-Butanol results in decreased expression of and results in decreased secretion of CFTR protein (PMID 17936375)
- Phosphatidic Acids inhibits the reaction [1-Butanol results in decreased expression of and results in decreased secretion of CFTR protein] (PMID 17936375)
